L-serine degradation

Organism: Mus musculus
Source: MouseCyc (gene list; steps from MetaCyc)

Identifier: SERDEG-PWY
Pathway class: L-serine Degradation
Expected taxonomic range: Fungi; Metazoa; Bacteria

Reactions in order:
1. L-serine => 2-aminoprop-2-enoate + H2O (RXN-15125)
2. 2-aminoprop-2-enoate => 2-iminopropanoate (RXN-15124; spontaneous)
3. 2-iminopropanoate + H2O => pyruvate + ammonium (EC 3.5.99.10; RXN-15127; spontaneous)

Genes (2): Sdsl, Sds
